Sterols (cpd28196) in ModelSEED biochemistry

formula C19H31OR, charge 0; SMILES *C1CCC2C3CCC4CC(O)CCC4(C)C3CCC12C

Synonyms: 3-hydroxysteroids; a sterol

MetaCyc Sterols; ChEBI 15889

Formed in:
- O-Glucosylsterols + Plant-Ceramides-I <=> Glucosyl-Ceramides + Sterols (rxn24452, EC 2.4.1.-)
- H2O + Steryl-Esters <=> Fatty-Acids + Sterols (rxn27219, EC 3.1.1.13)
- CPD3DJ-82 + O-Glucosylsterols <=> Sterols + Glucosyl-acyl-sphinganines (rxn47727)
- H2O + Steryl-Esters <=> Carboxylic acid + Sterols (rxn48598)
Consumed in:
- Lecithin + Sterols <=> 2-Lysophosphatidylcholines + Steryl-Esters (rxn17473, EC 2.3.1.43)
- 1,2-Diacyl-sn-glycerol + Sterols <=> CPD-504 + Steryl-Esters (rxn17480, EC 2.3.1.73)
- Sterols + UDP-GLUCOSE <=> UDP + H+ + O-Glucosylsterols (rxn27220, EC 2.4.1.173)
- Lecithin + Sterols <=> Steryl-Esters + 1-Acylglycero-Phosphocholines (rxn37914, EC 2.3.1.43)
- 1,2-Diacyl-sn-glycerol + Sterols <=> Steryl-Esters + 1-Acyl-sn-glycerols (rxn42604, EC 2.3.1.73)
- UDP-glucose + Sterols <=> UDP + H+ + Sterol-3-beta-D-glucosides (rxn45072)
- Sterols + a 1,2-diacyl-sn-glycerol <=> Steryl-Esters + 1-Acyl-sn-glycerols (rxn48824)
- Sterols + a 1,2-diacyl-sn-glycero-3-phosphocholine <=> Steryl-Esters + a 1-acyl-sn-glycero-3-phosphocholine (rxn49394)
- C26-CoA + Sterols <=> CoA + Steryl-Esters (rxn54737)
- Sterols + Long-Chain-Acyl-CoAs <=> CoA + a long-chain 3-hydroxysterol ester (rxn59027)